ECM27 (SGD:S000003867)
GO-CAM causal activity model. Organism: Saccharomyces cerevisiae S288C.

Annotated activities:
- ECM27 acts in intracellular calcium ion homeostasis [PMID 27242146]
- ECM27 acts in regulation of G0 to G1 transition [PMID 27242146]
- ECM27 has no recorded molecular function [GO_REF:0000015]
Other statements:
- ECM27 (located in endoplasmic reticulum) [PMID 26928762]